EC 3.4.23.26: rhodotorulapepsin

Other names: Rhodotorula aspartic proteinase
Class: Hydrolases (EC 3.-.-.-) > Acting on peptide bonds (peptidases) (EC 3.4.-.-) > Aspartic endopeptidases (EC 3.4.23.-)
Reaction catalysed:
- Specificity similar to that of pepsin A. Cleaves Z-Lys-|-Ala-Ala-Ala and activates trypsinogen
Comments:
- From the imperfect yeast Rhodotorula glutinis.
- Somewhat similar enzymes have been isolated from the imperfect yeast-like organism Cladosporium sp. and the imperfect fungus Paecilomyces varioti.
- Formerly EC 3.4.4.17 and EC 3.4.23.6.
